9,10-phenanthroquinone + NADPH + H(+) = phenanthrene-9,10-diol + NADP(+)
Rhea reaction RHEA:63488

Left side:
- 9,10-phenanthroquinone: CHEBI:37454; formula C14H8O2, charge 0; SMILES O=C1C(=O)c2ccccc2-c2ccccc21
- NADPH [NADPH(4−)]: CHEBI:57783; formula C21H26N7O17P3, charge -4; SMILES NC(=O)C1=CN([C@@H]2O[C@H](COP(=O)([O-])OP(=O)([O-])OC[C@H]3O[C@@H](n4cnc5c(N)ncnc54)[C@H](OP(=O)([O-])[O-])[C@@H]3O)[C@@H](O)[C@H]2O)C=CC1
- H(+) [hydron]: CHEBI:15378; formula H, charge 1; SMILES [H+]
Right side:
- phenanthrene-9,10-diol: CHEBI:20814; formula C14H10O2, charge 0; SMILES Oc1c(O)c2ccccc2c2ccccc12
- NADP(+) [NADP(3−)]: CHEBI:58349; formula C21H25N7O17P3, charge -3; SMILES NC(=O)c1ccc[n+]([C@@H]2O[C@H](COP(=O)([O-])OP(=O)([O-])OC[C@H]3O[C@@H](n4cnc5c(N)ncnc54)[C@H](OP(=O)([O-])[O-])[C@@H]3O)[C@@H](O)[C@H]2O)c1
Reaction SMILES (left to right): O=C1C(=O)C2=C\C=C/C=C\2C2=CC=CC=C12.NC(=O)C1=CN([C@@H]2O[C@H](COP(=O)([O-])OP(=O)([O-])OC[C@H]3O[C@@H](N4C=NC5=C4N=CN=C5N)[C@H](OP(=O)([O-])[O-])[C@@H]3O)[C@@H](O)[C@H]2O)C=CC1.[H+]>>O/C1=C(\O)C2=CC=CC=C2C2=CC=CC=C21.NC(=O)C1=CC=C[N+]([C@@H]2O[C@H](COP(=O)([O-])OP(=O)([O-])OC[C@H]3O[C@@H](N4C=NC5=C4N=CN=C5N)[C@H](OP(=O)([O-])[O-])[C@@H]3O)[C@@H](O)[C@H]2O)=C1
Status: approved, chemically balanced.

Enzymes curated in Swiss-Prot (1 proteins, 1 organisms):
- Bos taurus (Bovine): AKR1C3, Aldo-keto reductase family 1 member C3 (P05980; physiological direction left-to-right; experimental; PMID:1339268)

Literature: PMID:1597188, PMID:7005231
